MNXR118759: 25S rRNA (adenine(2142)-N(1))-methyltransferase

Reaction: S-adenosyl-L-homocysteine (MNXM1102167) + N1-methyladenine2142 in 25S rRNA (MNXM149125) + H(+) (MNXM1) = S-adenosyl-L-methionine (MNXM1363767) + adenine2142 in 25S rRNA (MNXM148859)
Mass and charge balanced.
Compounds:
- S-adenosyl-L-homocysteine (MNXM1102167; chebi:57856), C14H20N6O5S, charge 0, SMILES NC1=NC=NC2=C1N=CN2[C@@H]1O[C@H](CSCC[C@H]([NH3+])C(=O)[O-])[C@@H](O)[C@H]1O
- N1-methyladenine2142 in 25S rRNA (MNXM149125; metacycM:25S-rRNA-N1-methyladenine-2142), C11H13N5O10P2*2, charge -2, SMILES [*]OP(=O)([O-])OC[C@H]1O[C@@H](N2C=NC3=C2N=CN(C)C3=N)[C@H](O)[C@@H]1OP(=O)([O-])O[*]
- H(+) (MNXM1; mnx:PROTON), H, charge 1, SMILES [H+]
- S-adenosyl-L-methionine (MNXM1363767; chebi:59789), C15H23N6O5S, charge 1, SMILES C[S+](CC[C@H]([NH3+])C(=O)[O-])C[C@H]1O[C@@H](N2C=NC3=C2N=CN=C3N)[C@H](O)[C@@H]1O
- adenine2142 in 25S rRNA (MNXM148859; metacycM:25S-rRNA-adenine-2142), C10H11N5O10P2*2, charge -2, SMILES [*]OP(=O)([O-])OC[C@H]1O[C@@H](N2C=NC3=C(N)N=CN=C32)[C@H](O)[C@@H]1OP(=O)([O-])O[*]
EC numbers: 2.1.1.286 (25S rRNA (adenine(2142)-N(1))-methyltransferase)

The same reaction in each source database:
- MetaCyc RXN-14549: S-adenosyl-L-methionine + adenine2142 in 25S rRNA => N1-methyladenine2142 in 25S rRNA + S-adenosyl-L-homocysteine + H+
